Drug group: Monobactam
KEGG drug group DG01454

[Class]
Antibacterial
DG01710  beta-Lactam antibiotic

[Members]
Aztreonam
D00240  Aztreonam (JP18/USP/INN)  <JP/US>
D06558  Aztreonam lysine (USAN)
Carumonam
D07625  Carumonam (INN)
D01560  Carumonam sodium (JP18/USAN)
Oximonam
D05300  Oximonam (USAN/INN)
D05302  Oximonam sodium (USAN)
D04328  Gloximonam (USAN/INN)
D05492  Pirazmonam sodium (USAN)
D06144  Tigemonam dicholine (USAN)
D12187  Ancremonam (USAN)

[Comment]
ATC code: J01DF
